Ortholog: penicillin-binding protein H
KEGG ortholog K21466
Symbol: pbpH

Pathways:
  Peptidoglycan biosynthesis (map00550)
  Metabolic pathways (map01100)

Functional classification:
  KEGG Orthology (KO) > Brite Hierarchies > Protein families: metabolism > Peptidoglycan biosynthesis and degradation proteins
  Peptidoglycan biosynthesis and degradation proteins > Peptidoglycan biosynthesis and degradation > DD-Transpeptidase (Class B PBP)

Genes in model organisms:
  Bacillus subtilis subsp. subtilis 168: pbpH

Cross-references:
  COG: COG0768
  GO: 0008658

References:
  Wei Y et al. Rod shape determination by the Bacillus subtilis class B penicillin-binding proteins encoded by pbpA and pbpH. J Bacteriol 185:4717-26 (2003) doi:10.1128/JB.185.16.4717-4726.2003
